Curated chemical-gene interactions, Comparative Toxicogenomics Database
Organism: Sus scrofa

Effects on cell and tissue processes:
- [deoxynivalenol affects regulation of cellular metabolic process] which results in decreased abundance of the compound, in Intestinal Mucosa, Cell Line (PMID 35307453)

Compound: cyanogenic glycosides (MeSH C007173)
